Pathway: galactose metabolism
Organism: Staphylococcus carnosus (strain TM300)

Class: Carbohydrate metabolism

Member: Galactokinase, gene galK (Sca_1771), UniProt Q9RGS1, EC 2.7.1.6
  alpha-D-galactose + ATP = alpha-D-galactose 1-phosphate + ADP + H(+) [RHEA:13553]
  Location: Cytoplasm
  Function: Catalyzes the transfer of the gamma-phosphate of ATP to D-galactose to form alpha-D-galactose-1-phosphate (Gal-1-P).
  Evidence for the pathway: by sequence model
Member: Galactose-1-phosphate uridylyltransferase, gene galT (Sca_1769), UniProt Q9RGR9, EC 2.7.7.12
  alpha-D-galactose 1-phosphate + UDP-alpha-D-glucose = alpha-D-glucose 1-phosphate + UDP-alpha-D-galactose [RHEA:13989]
  Location: Cytoplasm
  Evidence for the pathway: by sequence model
